MNXR205959: reaction in the MetaNetX namespace

Reaction: (9Z,12Z)-octadecadienoate [side 1] + ATP [side 2] + CoA [side 2] = diphosphate [side 2] + linoleoyl-CoA [side 2] + AMP [side 2]
Mass and charge balanced. Transport between compartments.

The same reaction in each source database:
- VMH LINOFATPtc: ATP [cytosol] + Coenzyme A [cytosol] + linoleate [extracellular] => AMP [cytosol] + Diphosphate [cytosol] + linoleic coenzyme A [cytosol]
